Pathway: chitin degradation
Organism: Shigella flexneri serotype 5b (strain 8401)

Class: Glycan degradation

Member: Chitooligosaccharide deacetylase, gene chbG (SFV_1487), UniProt Q0T4U2, EC 3.5.1.105
  N,N'-diacetylchitobiose + H2O = N-acetyl-beta-D-glucosaminyl-(1->4)-D-glucosamine + acetate [RHEA:27469]
  diacetylchitobiose-6'-phosphate + H2O = N'-monoacetylchitobiose-6'-phosphate + acetate [RHEA:35083]
  Cofactors: Mg(2+)
  Location: Cytoplasm
  Function: Involved in the degradation of chitin. ChbG is essential for growth on the acetylated chitooligosaccharides chitobiose and chitotriose but is dispensable for growth on cellobiose and chitosan dimer, the deacetylated form of chitobiose. Deacetylation of chitobiose-6-P and chitotriose-6-P is necessary for both the activation of the chb promoter by the regulatory protein ChbR and the hydrolysis of phosphorylated beta-glucosides by the phospho-beta-glucosidase ChbF. Catalyzes the removal of only one acetyl group from chitobiose-6-P to yield monoacetylchitobiose-6-P, the inducer of ChbR and the substrate of ChbF.
  Evidence for the pathway: by sequence model
